Transport, Inner Membrane in Escherichia coli O55:H7 str. CB9615 (part 2 of 2)
Subsystem of iG2583_1286, a genome-scale metabolic model of Escherichia coli O55:H7 str. CB9615. It holds 321 reactions and 235 genes.

167. Isethionate transport via ABC system (periplasm) (ISETACabcpp)
   ATP [cytosol] + H2O [cytosol] + Isethionic acid [periplasm] => ADP [cytosol] + H+ [cytosol] + Isethionic acid [cytosol] + Phosphate [cytosol]
   Genes: (tauA and tauB and tauC) or (ssuA and ssuB and ssuC)

168. KDO(2)-lipid IV A transport via ABC system (periplasm) (K2L4Aabcpp)
   ATP [cytosol] + H2O [cytosol] + KDO(2)-lipid IV(A) [cytosol] => ADP [cytosol] + H+ [cytosol] + KDO(2)-lipid IV(A) [periplasm] + Phosphate [cytosol]
   Genes: msbA

169. L-leucine transport via ABC system (periplasm) (LEUabcpp)
   ATP [cytosol] + H2O [cytosol] + L-Leucine [periplasm] => ADP [cytosol] + H+ [cytosol] + L-Leucine [cytosol] + Phosphate [cytosol]
   Genes: (livF and livG and livH and livJ and livM) or (livF and livG and livH and livK and livM)

170. L-leucine reversible transport via proton symport (periplasm) (LEUt2rpp)
   H+ [periplasm] + L-Leucine [periplasm] <=> H+ [cytosol] + L-Leucine [cytosol]
   Genes: brnQ

171. L-lactate reversible transport via proton symport (periplasm) (L_LACt2rpp)
   H+ [periplasm] + L-Lactate [periplasm] <=> H+ [cytosol] + L-Lactate [cytosol]
   Genes: glcA

172. Lipoate transport via proton symport (periplasm) (LIPOt2pp)
   H+ [periplasm] + Lipoate [periplasm] => H+ [cytosol] + Lipoate [cytosol]

173. L-alanyl-D-glutamate transport in via proton symport (periplasm) (LALADGLUtpp)
   L-alanine-D-glutamate [periplasm] + H+ [periplasm] => L-alanine-D-glutamate [cytosol] + H+ [cytosol]
   Genes: tppB or yhiP or yjdL or ybgH

174. Fructoselysine transport via proton symport (periplasm) (FRULYSt2pp)
   Fructoselysine [periplasm] + H+ [periplasm] => Fructoselysine [cytosol] + H+ [cytosol]
   Genes: frlA

175. Mannose-6-phosphate transport via phosphate antiport (periplasm) (MAN6Pt6_2pp)
   D-Mannose 6-phosphate [periplasm] + 2 Phosphate [cytosol] => D-Mannose 6-phosphate [cytosol] + 2 Phosphate [periplasm]
   Genes: uhpT

176. D-mannose transport via PEP:Pyr PTS (periplasm) (MANptspp)
   D-Mannose [periplasm] + Phosphoenolpyruvate [cytosol] => D-Mannose 6-phosphate [cytosol] + Pyruvate [cytosol]
   Genes: manX and manY and manZ and ptsH and ptsI

177. D-Malate transport via proton symport (2 H) (periplasm) (MALDt2_2pp)
   2 H+ [periplasm] + D-Malate [periplasm] => 2 H+ [cytosol] + D-Malate [cytosol]
   Genes: dctA

178. Maltohexaose transport via ABC system (periplasm) (MALTHXabcpp)
   ATP [cytosol] + H2O [cytosol] + Maltohexaose [periplasm] => ADP [cytosol] + H+ [cytosol] + Maltohexaose [cytosol] + Phosphate [cytosol]
   Genes: malE and malF and malG and malK

179. Maltopentaose transport via ABC system (periplasm) (MALTPTabcpp)
   ATP [cytosol] + H2O [cytosol] + Maltopentaose [periplasm] => ADP [cytosol] + H+ [cytosol] + Maltopentaose [cytosol] + Phosphate [cytosol]
   Genes: malE and malF and malG and malK

180. Maltotriose transport via ABC system (periplasm) (MALTTRabcpp), EC 3.6.3
   ATP [cytosol] + H2O [cytosol] + Maltotriose [periplasm] => ADP [cytosol] + H+ [cytosol] + Maltotriose [cytosol] + Phosphate [cytosol]
   Genes: malE and malF and malG and malK

181. Maltotetraose transport via ABC system (periplasm) (MALTTTRabcpp), EC 3.6.3
   ATP [cytosol] + H2O [cytosol] + Maltotetraose [periplasm] => ADP [cytosol] + H+ [cytosol] + Maltotetraose [cytosol] + Phosphate [cytosol]
   Genes: malE and malF and malG and malK

182. Maltose transport via ABC system (periplasm) (MALTabcpp), EC 3.6.3.19
   ATP [cytosol] + H2O [cytosol] + Maltose [periplasm] => ADP [cytosol] + H+ [cytosol] + Maltose [cytosol] + Phosphate [cytosol]
   Genes: malE and malF and malG and malK

183. Maltose transport via PEP:Pyr PTS (periplasm) (MALTptspp)
   Maltose [periplasm] + Phosphoenolpyruvate [cytosol] => Maltose 6'-phosphate [cytosol] + Pyruvate [cytosol]
   Genes: crr and malX and ptsH and ptsI

184. Mannitol transport via PEP:Pyr PTS (periplasm) (MNLptspp)
   D-Mannitol [periplasm] + Phosphoenolpyruvate [cytosol] => D-Mannitol 1-phosphate [cytosol] + Pyruvate [cytosol]
   Genes: mtlA and ptsH and ptsI

185. Manganese (Mn+2) transport in via proton symport (periplasm) (MNt2pp)
   H+ [periplasm] + Manganese [periplasm] => H+ [cytosol] + Manganese [cytosol]
   Genes: mntH

186. Methanesulfonate transport via ABC system (periplasm) (MSO3abcpp)
   ATP [cytosol] + H2O [cytosol] + Methanesulfonate [periplasm] => ADP [cytosol] + H+ [cytosol] + Methanesulfonate [cytosol] + Phosphate [cytosol]
   Genes: ssuA and ssuB and ssuC

187. Nicotinic acid uptake (periplasm) (NACtpp)
   Nicotinate [periplasm] => Nicotinate [cytosol]

188. NMN permease (periplasm) (NMNPtpp)
   NMN [periplasm] => NMN [cytosol]
   Genes: pnuC

189. NMN transport via NMN glycohydrolase (periplasm) (NMNt7pp), EC 3.2.2.14
   H2O [cytosol] + NMN [periplasm] => H+ [cytosol] + Nicotinamide [cytosol] + Alpha-D-Ribose 5-phosphate [cytosol]

190. Orotate transport via proton symport (2 H) (periplasm) (OROTt2_2pp)
   2 H+ [periplasm] + Orotate [periplasm] => 2 H+ [cytosol] + Orotate [cytosol]
   Genes: dctA

191. Phosphatidate transport via ABC system (n-C12:0, periplasm) (PA120abcpp)
   ATP [cytosol] + H2O [cytosol] + 1,2-didodecanoyl-sn-glycerol 3-phosphate [cytosol] => ADP [cytosol] + H+ [cytosol] + 1,2-didodecanoyl-sn-glycerol 3-phosphate [periplasm] + Phosphate [cytosol]
   Genes: msbA

192. Phosphatidate transport via ABC system (n-C14:0, periplasm) (PA140abcpp)
   ATP [cytosol] + H2O [cytosol] + 1,2-ditetradecanoyl-sn-glycerol 3-phosphate [cytosol] => ADP [cytosol] + H+ [cytosol] + 1,2-ditetradecanoyl-sn-glycerol 3-phosphate [periplasm] + Phosphate [cytosol]
   Genes: msbA

193. Phosphatidate transport via ABC system (n-C14:1, periplasm) (PA141abcpp)
   ATP [cytosol] + H2O [cytosol] + 1,2-ditetradec-7-enoyl-sn-glycerol 3-phosphate [cytosol] => ADP [cytosol] + H+ [cytosol] + 1,2-ditetradec-7-enoyl-sn-glycerol 3-phosphate [periplasm] + Phosphate [cytosol]
   Genes: msbA

194. Phosphatidate transport via ABC system (n-C16:0, periplasm) (PA160abcpp)
   ATP [cytosol] + H2O [cytosol] + 1,2-dihexadecanoyl-sn-glycerol 3-phosphate [cytosol] => ADP [cytosol] + H+ [cytosol] + 1,2-dihexadecanoyl-sn-glycerol 3-phosphate [periplasm] + Phosphate [cytosol]
   Genes: msbA

195. Phosphatidate transport via ABC system (n-C16:1, periplasm) (PA161abcpp)
   ATP [cytosol] + H2O [cytosol] + 1,2-dihexadec-9-enoyl-sn-glycerol 3-phosphate [cytosol] => ADP [cytosol] + H+ [cytosol] + 1,2-dihexadec-9-enoyl-sn-glycerol 3-phosphate [periplasm] + Phosphate [cytosol]
   Genes: msbA

196. Phosphatidate transport via ABC system (n-C18:0, periplasm) (PA180abcpp)
   ATP [cytosol] + H2O [cytosol] + 1,2-dioctadecanoyl-sn-glycerol 3-phosphate [cytosol] => ADP [cytosol] + H+ [cytosol] + 1,2-dioctadecanoyl-sn-glycerol 3-phosphate [periplasm] + Phosphate [cytosol]
   Genes: msbA

197. Phosphatidate transport via ABC system (n-C18:1, periplasm) (PA181abcpp)
   ATP [cytosol] + H2O [cytosol] + 1,2-dioctadec-11-enoyl-sn-glycerol 3-phosphate [cytosol] => ADP [cytosol] + H+ [cytosol] + 1,2-dioctadec-11-enoyl-sn-glycerol 3-phosphate [periplasm] + Phosphate [cytosol]
   Genes: msbA

198. Phenylacetaldehyde reversible transport via proton symport (periplasm) (PACALDt2rpp)
   H+ [periplasm] + Phenylacetaldehyde [periplasm] <=> H+ [cytosol] + Phenylacetaldehyde [cytosol]

199. Methanol reversible transport via diffusion (periplasm) (MEOHtrpp)
   Methanol [periplasm] <=> Methanol [cytosol]
   Genes: none (spontaneous)

200. Phosphatidylethanolamine transport via ABC system (n-C12:0, periplasm) (PE120abcpp)
   ATP [cytosol] + H2O [cytosol] + Phosphatidylethanolamine (didodecanoyl, n-C12:0) [cytosol] => ADP [cytosol] + H+ [cytosol] + Phosphatidylethanolamine (didodecanoyl, n-C12:0) [periplasm] + Phosphate [cytosol]
   Genes: msbA

201. Phosphatidylethanolamine transport via ABC system (n-C14:0, periplasm) (PE140abcpp)
   ATP [cytosol] + H2O [cytosol] + Phosphatidylethanolamine (ditetradecanoyl, n-C14:0) [cytosol] => ADP [cytosol] + H+ [cytosol] + Phosphatidylethanolamine (ditetradecanoyl, n-C14:0) [periplasm] + Phosphate [cytosol]
   Genes: msbA

202. D-methionine transport via ABC system (periplasm) (METDabcpp)
   ATP [cytosol] + H2O [cytosol] + D-Methionine [periplasm] => ADP [cytosol] + H+ [cytosol] + D-Methionine [cytosol] + Phosphate [cytosol]
   Genes: metI and metN and metQ

203. Phosphatidylethanolamine transport via ABC system (n-C14:1, periplasm) (PE141abcpp)
   ATP [cytosol] + H2O [cytosol] + Phosphatidylethanolamine (ditetradec-7-enoyl, n-C14:1) [cytosol] => ADP [cytosol] + H+ [cytosol] + Phosphatidylethanolamine (ditetradec-7-enoyl, n-C14:1) [periplasm] + Phosphate [cytosol]
   Genes: msbA

204. Phosphatidylethanolamine transport via ABC system (n-C16:0, periplasm) (PE160abcpp)
   ATP [cytosol] + H2O [cytosol] + Phosphatidylethanolamine (dihexadecanoyl, n-C16:0) [cytosol] => ADP [cytosol] + H+ [cytosol] + Phosphatidylethanolamine (dihexadecanoyl, n-C16:0) [periplasm] + Phosphate [cytosol]
   Genes: msbA

205. Phosphatidylethanolamine transport via ABC system (n-C16:1, periplasm) (PE161abcpp)
   ATP [cytosol] + H2O [cytosol] + Phosphatidylethanolamine (dihexadec-9enoyl, n-C16:1) [cytosol] => ADP [cytosol] + H+ [cytosol] + Phosphatidylethanolamine (dihexadec-9enoyl, n-C16:1) [periplasm] + Phosphate [cytosol]
   Genes: msbA

206. Phosphatidylethanolamine transport via ABC system (n-C18:0, periplasm) (PE180abcpp)
   ATP [cytosol] + H2O [cytosol] + Phosphatidylethanolamine (dioctadecanoyl, n-C18:0) [cytosol] => ADP [cytosol] + H+ [cytosol] + Phosphatidylethanolamine (dioctadecanoyl, n-C18:0) [periplasm] + Phosphate [cytosol]
   Genes: msbA

207. Phosphatidylglycerol transport via ABC system (n-C12:0, periplasm) (PG120abcpp)
   ATP [cytosol] + H2O [cytosol] + Phosphatidylglycerol (didodecanoyl, n-C12:0) [cytosol] => ADP [cytosol] + H+ [cytosol] + Phosphatidylglycerol (didodecanoyl, n-C12:0) [periplasm] + Phosphate [cytosol]
   Genes: msbA

208. Phosphatidylglycerol transport via ABC system (n-C14:0, periplasm) (PG140abcpp)
   ATP [cytosol] + H2O [cytosol] + Phosphatidylglycerol (ditetradecanoyl, n-C14:0) [cytosol] => ADP [cytosol] + H+ [cytosol] + Phosphatidylglycerol (ditetradecanoyl, n-C14:0) [periplasm] + Phosphate [cytosol]
   Genes: msbA

209. Phosphatidylglycerol transport via ABC system (n-C14:1, periplasm) (PG141abcpp)
   ATP [cytosol] + H2O [cytosol] + Phosphatidylglycerol (ditetradec-7-enoyl, n-C14:1) [cytosol] => ADP [cytosol] + H+ [cytosol] + Phosphatidylglycerol (ditetradec-7-enoyl, n-C14:1) [periplasm] + Phosphate [cytosol]
   Genes: msbA

210. Phosphatidylglycerol transport via ABC system (n-C16:0, periplasm) (PG160abcpp)
   ATP [cytosol] + H2O [cytosol] + Phosphatidylglycerol (dihexadecanoyl, n-C16:0) [cytosol] => ADP [cytosol] + H+ [cytosol] + Phosphatidylglycerol (dihexadecanoyl, n-C16:0) [periplasm] + Phosphate [cytosol]
   Genes: msbA

211. Phosphatidylglycerol transport via ABC system (n-C16:1, periplasm) (PG161abcpp)
   ATP [cytosol] + H2O [cytosol] + Phosphatidylglycerol (dihexadec-9-enoyl, n-C16:1) [cytosol] => ADP [cytosol] + H+ [cytosol] + Phosphatidylglycerol (dihexadec-9-enoyl, n-C16:1) [periplasm] + Phosphate [cytosol]
   Genes: msbA

212. Phosphatidylglycerol transport via ABC system (n-C18:0, periplasm) (PG180abcpp)
   ATP [cytosol] + H2O [cytosol] + Phosphatidylglycerol (dioctadecanoyl, n-C18:0) [cytosol] => ADP [cytosol] + H+ [cytosol] + Phosphatidylglycerol (dioctadecanoyl, n-C18:0) [periplasm] + Phosphate [cytosol]
   Genes: msbA

213. Phosphatidylethanolamine transport via ABC system (n-C18:1, periplasm) (PE181abcpp)
   ATP [cytosol] + H2O [cytosol] + Phosphatidylethanolamine (dioctadec-11-enoyl, n-C18:1) [cytosol] => ADP [cytosol] + H+ [cytosol] + Phosphatidylethanolamine (dioctadec-11-enoyl, n-C18:1) [periplasm] + Phosphate [cytosol]
   Genes: msbA

214. Phosphatidylglycerol transport via ABC system (n-C18:1, periplasm) (PG181abcpp)
   ATP [cytosol] + H2O [cytosol] + Phosphatidylglycerol (dioctadec-11-enoyl, n-C18:1) [cytosol] => ADP [cytosol] + H+ [cytosol] + Phosphatidylglycerol (dioctadec-11-enoyl, n-C18:1) [periplasm] + Phosphate [cytosol]
   Genes: msbA

215. Phosphatidylglycerophosphate transport via ABC system (n-C12:0, periplasm) (PGP120abcpp)
   ATP [cytosol] + H2O [cytosol] + Phosphatidylglycerophosphate (didodecanoyl, n-C12:0) [cytosol] => ADP [cytosol] + H+ [cytosol] + Phosphatidylglycerophosphate (didodecanoyl, n-C12:0) [periplasm] + Phosphate [cytosol]
   Genes: msbA

216. Phosphatidylglycerophosphate transport via ABC system (n-C14:0, periplasm) (PGP140abcpp)
   ATP [cytosol] + H2O [cytosol] + Phosphatidylglycerophosphate (ditetradecanoyl, n-C14:0) [cytosol] => ADP [cytosol] + H+ [cytosol] + Phosphatidylglycerophosphate (ditetradecanoyl, n-C14:0) [periplasm] + Phosphate [cytosol]
   Genes: msbA

217. Phosphatidylglycerophosphate transport via ABC system (n-C14:1, periplasm) (PGP141abcpp)
   ATP [cytosol] + H2O [cytosol] + Phosphatidylglycerophosphate (ditetradec-7-enoyl, n-C14:1) [cytosol] => ADP [cytosol] + H+ [cytosol] + Phosphatidylglycerophosphate (ditetradec-7-enoyl, n-C14:1) [periplasm] + Phosphate [cytosol]
   Genes: msbA

218. Phosphatidylglycerophosphate transport via ABC system (n-C16:0, periplasm) (PGP160abcpp)
   ATP [cytosol] + H2O [cytosol] + Phosphatidylglycerophosphate (dihexadecanoyl, n-C16:0) [cytosol] => ADP [cytosol] + H+ [cytosol] + Phosphatidylglycerophosphate (dihexadecanoyl, n-C16:0) [periplasm] + Phosphate [cytosol]
   Genes: msbA

219. Phosphatidylglycerophosphate transport via ABC system (n-C16:1, periplasm) (PGP161abcpp)
   ATP [cytosol] + H2O [cytosol] + Phosphatidylglycerophosphate (dihexadec-9-enoyl, n-C16:1) [cytosol] => ADP [cytosol] + H+ [cytosol] + Phosphatidylglycerophosphate (dihexadec-9-enoyl, n-C16:1) [periplasm] + Phosphate [cytosol]
   Genes: msbA

220. Phosphatidylglycerophosphate transport via ABC system (n-C18:0, periplasm) (PGP180abcpp)
   ATP [cytosol] + H2O [cytosol] + Phosphatidylglycerophosphate (dioctadecanoyl, n-C18:0) [cytosol] => ADP [cytosol] + H+ [cytosol] + Phosphatidylglycerophosphate (dioctadecanoyl, n-C18:0) [periplasm] + Phosphate [cytosol]
   Genes: msbA

221. Phosphatidylglycerophosphate transport via ABC system (n-C18:1, periplasm) (PGP181abcpp)
   ATP [cytosol] + H2O [cytosol] + Phosphatidylglycerophosphate (dioctadec-11-enoyl, n-C18:1) [cytosol] => ADP [cytosol] + H+ [cytosol] + Phosphatidylglycerophosphate (dioctadec-11-enoyl, n-C18:1) [periplasm] + Phosphate [cytosol]
   Genes: msbA

222. L-methionine S-oxide transport via ABC system (periplasm) (METSOX1abcpp)
   ATP [cytosol] + H2O [cytosol] + L-Methionine Sulfoxide [periplasm] => ADP [cytosol] + H+ [cytosol] + L-Methionine Sulfoxide [cytosol] + Phosphate [cytosol]

223. L-methionine R-oxide transport via ABC system (periplasm) (METSOX2abcpp)
   ATP [cytosol] + H2O [cytosol] + L-methionine-R-sulfoxide [periplasm] => ADP [cytosol] + H+ [cytosol] + L-methionine-R-sulfoxide [cytosol] + Phosphate [cytosol]

224. Protoheme transport via ABC system (periplasm) (PHEMEabcpp), EC 3.6.3.41
   ATP [cytosol] + H2O [cytosol] + Protoheme [cytosol] => ADP [cytosol] + H+ [cytosol] + Protoheme [periplasm] + Phosphate [cytosol]
   Genes: ccmA and ccmB and ccmC and ccmD and ccmE

225. L-phenylalanine reversible transport via proton symport (periplasm) (PHEt2rpp)
   H+ [periplasm] + L-Phenylalanine [periplasm] <=> H+ [cytosol] + L-Phenylalanine [cytosol]
   Genes: yddG or aroP or pheP

226. L-methionine transport via ABC system (periplasm) (METabcpp)
   ATP [cytosol] + H2O [cytosol] + L-Methionine [periplasm] => ADP [cytosol] + H+ [cytosol] + L-Methionine [cytosol] + Phosphate [cytosol]
   Genes: metI and metN and metQ

227. Pantothenate sodium symporter (periplasm) (PNTOt4pp)
   Sodium [periplasm] + (R)-Pantothenate [periplasm] => Sodium [cytosol] + (R)-Pantothenate [cytosol]
   Genes: panF

228. Putrescine transport via ABC system (periplasm) (PTRCabcpp), EC 3.6.3.31
   ATP [cytosol] + H2O [cytosol] + Putrescine [periplasm] => ADP [cytosol] + H+ [cytosol] + Phosphate [cytosol] + Putrescine [cytosol]
   Genes: (potF and potG and potH and potI) or (potA and potB and potC and potD) or (ydcS and ydcT and ydcU and ydcV)

229. Putrescine/ornithine antiporter (periplasm) (PTRCORNt7pp)
   Ornithine [cytosol] + Putrescine [periplasm] <=> Ornithine [periplasm] + Putrescine [cytosol]
   Genes: potE

230. Arginine/ornithine antiporter (periplasm) (ARGORNt7pp)
   L-Arginine [periplasm] + Ornithine [cytosol] <=> L-Arginine [cytosol] + Ornithine [periplasm]
   Genes: ydgI

231. Arginine/agmatine antiport (periplasm) (ARGAGMt7pp)
   Agmatine [cytosol] + L-Arginine [periplasm] <=> Agmatine [periplasm] + L-Arginine [cytosol]
   Genes: adiC

232. L-arginine transport out via proton antiport (cytoplasm to periplasm) (ARGt3pp)
   L-Arginine [cytosol] + H+ [periplasm] => L-Arginine [periplasm] + H+ [cytosol]
   Genes: argO

233. L-arginine transport via ABC system (periplasm) (ARGabcpp), EC 3.6.3.21
   L-Arginine [periplasm] + ATP [cytosol] + H2O [cytosol] => ADP [cytosol] + L-Arginine [cytosol] + H+ [cytosol] + Phosphate [cytosol]
   Genes: (argT and hisM and hisP and hisQ) or (artI and artJ and artM and artP and artQ)

234. Ornithine transport via ABC system (periplasm) (ORNabcpp), EC 3.6.3.21
   ATP [cytosol] + H2O [cytosol] + Ornithine [periplasm] => ADP [cytosol] + H+ [cytosol] + Ornithine [cytosol] + Phosphate [cytosol]
   Genes: argT and hisM and hisP and hisQ

235. 3-phenylpropionate transport via proton symport, reversible (periplasm) (PPPNt2rpp)
   H+ [periplasm] + Phenylpropanoate [periplasm] <=> H+ [cytosol] + Phenylpropanoate [cytosol]
   Genes: hcaT

236. Propanal transport via channel (periplasm) (PPALtpp)
   Propanal [cytosol] <=> Propanal [periplasm]

237. Na+/Propionate symporter (periplasm) (PPAt4pp)
   Sodium [periplasm] + Propionate (n-C3:0) [periplasm] => Sodium [cytosol] + Propionate (n-C3:0) [cytosol]
   Genes: putP

238. Putrescine transport in via proton symport (PTRCt2pp)
   H+ [periplasm] + Putrescine [periplasm] => H+ [cytosol] + Putrescine [cytosol]
   Genes: puuP or potE

239. L-Prolinylglycine (Pro-Gly) transport via ABC system (periplasm) (PROGLYabcpp)
   ATP [cytosol] + H2O [cytosol] + L-Prolinylglycine [periplasm] => ADP [cytosol] + H+ [cytosol] + Phosphate [cytosol] + L-Prolinylglycine [cytosol]
   Genes: dppA and dppB and dppC and dppD and dppF

240. L-proline transport via ABC system (periplasm) (PROabcpp)
   ATP [cytosol] + H2O [cytosol] + L-Proline [periplasm] => ADP [cytosol] + H+ [cytosol] + Phosphate [cytosol] + L-Proline [cytosol]
   Genes: proV and proW and proX

241. L-proline reversible transport via proton symport (periplasm) (PROt2rpp)
   H+ [periplasm] + L-Proline [periplasm] <=> H+ [cytosol] + L-Proline [cytosol]
   Genes: proP

242. Na+/Proline-L symporter (periplasm) (PROt4pp)
   Sodium [periplasm] + L-Proline [periplasm] => Sodium [cytosol] + L-Proline [cytosol]
   Genes: putP

243. Psicoselysine transport via proton symport (periplasm) (PSCLYSt2pp)
   H+ [periplasm] + Psicoselysine [periplasm] => H+ [cytosol] + Psicoselysine [cytosol]
   Genes: frlA

244. D-sorbitol transport via PEP:Pyr PTS (periplasm) (SBTptspp)
   Phosphoenolpyruvate [cytosol] + D-Sorbitol [periplasm] => Pyruvate [cytosol] + D-Sorbitol 6-phosphate [cytosol]
   Genes: ptsH and ptsI and srlA and srlB and srlE

245. Pyridoxamine import (PYDAMtpp)
   Pyridoxamine [periplasm] => Pyridoxamine [cytosol]

246. Sucrose transport via PEP:Pyr  (periplasm) (SUCptspp)
   Phosphoenolpyruvate [cytosol] + Sucrose [periplasm] => Pyruvate [cytosol] + Sucrose 6-phosphate [cytosol]
   Genes: crr and murP and ptsH and ptsI

247. Sulfoacetate transport via ABC system (periplasm) (SULFACabcpp)
   ATP [cytosol] + H2O [cytosol] + Sulfoacetate [periplasm] => ADP [cytosol] + H+ [cytosol] + Phosphate [cytosol] + Sulfoacetate [cytosol]
   Genes: ssuA and ssuB and ssuC

248. L-serine reversible transport via proton symport (periplasm) (SERt2rpp)
   H+ [periplasm] + L-Serine [periplasm] <=> H+ [cytosol] + L-Serine [cytosol]
   Genes: sdaC or tdcC

249. L-serine via sodium symport (periplasm) (SERt4pp)
   Sodium [periplasm] + L-Serine [periplasm] => Sodium [cytosol] + L-Serine [cytosol]
   Genes: sstT

250. D-tartrate transport via proton symport (3 H) (periplasm) (TARTt2_3pp)
   3 H+ [periplasm] + D-tartrate [periplasm] => 3 H+ [cytosol] + D-tartrate [cytosol]
   Genes: dcuB

251. Shikimate transport in via proton symport (periplasm) (SKMt2pp)
   H+ [periplasm] + Shikimate [periplasm] => H+ [cytosol] + Shikimate [cytosol]
   Genes: shiA

252. Taurine transport via ABC system (periplasm) (TAURabcpp), EC 3.6.3.36
   ATP [cytosol] + H2O [cytosol] + Taurine [periplasm] => ADP [cytosol] + H+ [cytosol] + Phosphate [cytosol] + Taurine [cytosol]
   Genes: tauA and tauB and tauC

253. Pyridoxine import (PYDXNtpp)
   Pyridoxine [periplasm] => Pyridoxine [cytosol]

254. Thiol:disulfide reductase (DsbC) (TDSR1)
   Protein disulfide isomerase II (oxidized) [periplasm] + Fused thiol:disulfide interchange protein (reduced) [cytosol] => Protein disulfide isomerase II (reduced) [periplasm] + Fused thiol:disulfide interchange protein (oxidized) [cytosol]
   Genes: dsbC and dipZ

255. Thiol:disulfide reductase (DsbG) (TDSR2)
   Fused thiol:disulfide interchange protein (reduced) [cytosol] + Periplasmic disulfide isomerase/thiol-disulphide oxidase (oxidized) [periplasm] => Fused thiol:disulfide interchange protein (oxidized) [cytosol] + Periplasmic disulfide isomerase/thiol-disulphide oxidase (reduced) [periplasm]
   Genes: dipZ and dsbG

256. Thymidine transport in via proton symport (periplasm) (THMDt2pp)
   H+ [periplasm] + Thymidine [periplasm] => H+ [cytosol] + Thymidine [cytosol]
   Genes: nupC or nupG

257. Thiamine transport via ABC system (periplasm) (THMabcpp)
   ATP [cytosol] + H2O [cytosol] + Thiamin [periplasm] => ADP [cytosol] + H+ [cytosol] + Phosphate [cytosol] + Thiamin [cytosol]
   Genes: tbpA and thiP and thiQ

258. Pyridoxal import (PYDXtpp)
   Pyridoxal [periplasm] => Pyridoxal [cytosol]

259. Thymine transport out via proton antiport (periplasm) (THYMt3pp)
   H+ [periplasm] + Thymine [cytosol] => H+ [cytosol] + Thymine [periplasm]

260. L-tyrosine reversible transport via proton symport (periplasm) (TYRt2rpp)
   H+ [periplasm] + L-Tyrosine [periplasm] <=> H+ [cytosol] + L-Tyrosine [cytosol]
   Genes: yddG or tyrP or aroP or pheP

261. Trehalose transport via PEP:Pyr PTS (periplasm) (TREptspp), EC 2.7.1.69
   Phosphoenolpyruvate [cytosol] + Trehalose [periplasm] => Pyruvate [cytosol] + Alpha,alpha'-Trehalose 6-phosphate [cytosol]
   Genes: crr and ptsH and ptsI and treB

262. Quinate transport (periplasm) (QUIN2tpp)
   Quinate [periplasm] <=> Quinate [cytosol]

263. L-tryptophan reversible transport via proton symport (periplasm) (TRPt2rpp)
   H+ [periplasm] + L-Tryptophan [periplasm] <=> H+ [cytosol] + L-Tryptophan [cytosol]
   Genes: mtr or tnaB or yddG or aroP

264. Urea transport via facilitate diffusion (periplasm) (UREAtpp)
   Urea [periplasm] <=> Urea [cytosol]
   Genes: glpF

265. Uracil transport in via proton symport (periplasm) (URAt2pp_copy1)
   H+ [periplasm] + Uracil [periplasm] => H+ [cytosol] + Uracil [cytosol]
   Genes: uraA

266. Uracil transport in via proton symport (periplasm) (URAt2pp_copy2)
   H+ [periplasm] + Uracil [periplasm] <=> H+ [cytosol] + Uracil [cytosol]
   Genes: rutG

267. Uridine transport in via proton symport (periplasm) (URIt2pp_copy1)
   H+ [periplasm] + Uridine [periplasm] => H+ [cytosol] + Uridine [cytosol]
   Genes: nupC or nupG

268. L-valine transport via ABC system (periplasm) (VALabcpp)
   ATP [cytosol] + H2O [cytosol] + L-Valine [periplasm] => ADP [cytosol] + H+ [cytosol] + Phosphate [cytosol] + L-Valine [cytosol]
   Genes: livF and livG and livH and livJ and livM

269. L-valine reversible transport via proton symport (periplasm) (VALt2rpp)
   H+ [periplasm] + L-Valine [periplasm] <=> H+ [cytosol] + L-Valine [cytosol]
   Genes: brnQ or (ygaH and ygaZ)

270. Xanthine transport in via proton symport (periplasm) (XANt2pp)
   H+ [periplasm] + Xanthine [periplasm] => H+ [cytosol] + Xanthine [cytosol]
   Genes: yicE or ygfO

271. Xanthine reversible transport (periplasm) (XANtpp)
   Xanthine [periplasm] <=> Xanthine [cytosol]

272. D-xylose transport via ABC system (periplasm) (XYLabcpp)
   ATP [cytosol] + H2O [cytosol] + D-Xylose [periplasm] => ADP [cytosol] + H+ [cytosol] + Phosphate [cytosol] + D-Xylose [cytosol]
   Genes: xylF and xylG and xylH

273. D-xylose transport in via proton symport (periplasm) (XYLt2pp)
   H+ [periplasm] + D-Xylose [periplasm] => H+ [cytosol] + D-Xylose [cytosol]
   Genes: xylE

274. D-ribose transport via ABC system (periplasm) (RIBabcpp), EC 3.6.3.17
   ATP [cytosol] + H2O [cytosol] + D-Ribose [periplasm] => ADP [cytosol] + H+ [cytosol] + Phosphate [cytosol] + D-Ribose [cytosol]
   Genes: (yjfF and ytfQ and ytfR and ytfT) or (rbsA and rbsB and rbsC and rbsD)

275. 4-hydroxy-L-threonine transport (4HTHRtrpp)
   4-Hydroxy-L-threonine [periplasm] + H+ [periplasm] <=> 4-Hydroxy-L-threonine [cytosol] + H+ [cytosol]
   Genes: tdcC

276. Hexanoate transport via proton symport, reversible (periplasm) (HEXt2rpp)
   H+ [periplasm] + Hexanoate (n-C6:0) [periplasm] <=> H+ [cytosol] + Hexanoate (n-C6:0) [cytosol]

277. 1-deoxy-d-xyluose transport (DXYLUDtpp)
   1-deoxy-D-xylulose [periplasm] + H+ [periplasm] => 1-deoxy-D-xylulose [cytosol] + H+ [cytosol]

278. N-Acetyl-D-galactosamine transport via PEP:Pyr PTS  (periplasm) (ACGALptspp)
   N-Acetyl-D-galactosamine [periplasm] + Phosphoenolpyruvate [cytosol] => N Acetyl D galactosamine 6 phosphate [cytosol] + Pyruvate [cytosol]
   Genes: agaV and agaW and agaE and agaF and agaA

279. L-arabinose transport via ABC system (periplasm) (ARBabcpp), EC 3.6.3.17
   L-Arabinose [periplasm] + ATP [cytosol] + H2O [cytosol] => ADP [cytosol] + L-Arabinose [cytosol] + H+ [cytosol] + Phosphate [cytosol]
   Genes: araF and araG and araH

280. L-arabinose transport via proton symport (periplasm) (ARBt2rpp)
   L-Arabinose [periplasm] + H+ [periplasm] <=> L-Arabinose [cytosol] + H+ [cytosol]
   Genes: araE

281. L-arabinose transport via proton antiport (periplasm) (ARBt3ipp)
   L-Arabinose [cytosol] + H+ [periplasm] => L-Arabinose [periplasm] + H+ [cytosol]
   Genes: ydeA

282. Citrate transport out via proton antiport (periplasm) (CITt3pp)
   Citrate [cytosol] + H+ [periplasm] => Citrate [periplasm] + H+ [cytosol]

283. Citrate transport via succinate antiport (periplasm) (CITt7pp)
   Citrate [periplasm] + Succinate [cytosol] => Citrate [cytosol] + Succinate [periplasm]
   Genes: citT

284. Tartrate/succinate antiporter (periplasm) (TARTRt7pp)
   Succinate [cytosol] + L-tartrate [periplasm] <=> Succinate [periplasm] + L-tartrate [cytosol]
   Genes: ttdT

285. Succinate transport via proton symport (2 H) (periplasm) (SUCCt2_2pp)
   2 H+ [periplasm] + Succinate [periplasm] => 2 H+ [cytosol] + Succinate [cytosol]
   Genes: dctA

286. Succinate:fumarate antiporter (periplasm) (SUCFUMtpp)
   Fumarate [periplasm] + Succinate [cytosol] => Fumarate [cytosol] + Succinate [periplasm]
   Genes: dcuB or dcuC or dcuA Closed in the default model.

287. Succintate transport via proton symport (3 H) (periplasm) (SUCCt2_3pp)
   3 H+ [periplasm] + Succinate [periplasm] => 3 H+ [cytosol] + Succinate [cytosol]
   Genes: dcuB or dcuA

288. Succinate:malate antiporter (periplasm) (SUCMALtpp)
   L-Malate [periplasm] + Succinate [cytosol] => L-Malate [cytosol] + Succinate [periplasm]
   Genes: dcuA or dcuB or dcuC Closed in the default model.

289. L-malate transport out via proton antiport (periplasm) (MALt3pp)
   H+ [periplasm] + L-Malate [cytosol] => H+ [cytosol] + L-Malate [periplasm]

290. Malate transport via proton symport (2 H) (periplasm) (MALt2_2pp)
   2 H+ [periplasm] + L-Malate [periplasm] => 2 H+ [cytosol] + L-Malate [cytosol]
   Genes: dctA

291. Malate transport via proton symport (3 H) (periplasm) (MALt2_3pp)
   3 H+ [periplasm] + L-Malate [periplasm] => 3 H+ [cytosol] + L-Malate [cytosol]
   Genes: dcuB or dcuA

292. Succinate:D-tartrate antiporter (periplasm) (SUCTARTtpp)
   Succinate [cytosol] + D-tartrate [periplasm] => Succinate [periplasm] + D-tartrate [cytosol]
   Genes: dcuB Closed in the default model.

293. Succinate:aspartate antiporter (periplasm) (SUCASPtpp)
   L-Aspartate [periplasm] + Succinate [cytosol] => L-Aspartate [cytosol] + Succinate [periplasm]
   Genes: dcuA or dcuB or dcuC Closed in the default model.

294. Succinate transport out via proton antiport (periplasm) (SUCCt3pp)
   H+ [periplasm] + Succinate [cytosol] => H+ [cytosol] + Succinate [periplasm]

295. D-carnitine transport via ABC system (periplasm) (CRNDabcpp)
   ATP [cytosol] + D-Carnitine [periplasm] + H2O [cytosol] => ADP [cytosol] + D-Carnitine [cytosol] + H+ [cytosol] + Phosphate [cytosol]
   Genes: proV and proW and proX

296. D-carnitine outward transport (H+ antiport) (CRNDt2rpp)
   D-Carnitine [periplasm] + H+ [periplasm] <=> D-Carnitine [cytosol] + H+ [cytosol]
   Genes: proP

297. L-carnitine/D-carnitine antiporter (periplasm) (CRNt8pp)
   D-Carnitine [cytosol] + L-Carnitine [periplasm] => D-Carnitine [periplasm] + L-Carnitine [cytosol]
   Genes: caiT

298. L-cysteine export via ABC system (cytoplasm to periplasm) (CYSabc2pp), EC 3.6.3.21
   ATP [cytosol] + L-Cysteine [cytosol] + H2O [cytosol] => ADP [cytosol] + L-Cysteine [periplasm] + H+ [cytosol] + Phosphate [cytosol]
   Genes: cydC and cydD

299. L-cysteine uptake via ABC system (periplasm) (CYSabcpp), EC 3.6.3.21
   ATP [cytosol] + L-Cysteine [periplasm] + H2O [cytosol] => ADP [cytosol] + L-Cysteine [cytosol] + H+ [cytosol] + Phosphate [cytosol]

300. L-cysteine export via facilitated transport (CYStpp)
   L-Cysteine [cytosol] => L-Cysteine [periplasm]
   Genes: eamB or eamA

301. Lysine/Cadaverine antiporter (periplasm) (CADVtpp)
   1,5-Diaminopentane [cytosol] + H+ [periplasm] + L-Lysine [periplasm] => 1,5-Diaminopentane [periplasm] + H+ [cytosol] + L-Lysine [cytosol]
   Genes: cadB

302. L-lysine transport out via proton antiport (cytoplasm to periplasm) (LYSt3pp)
   H+ [periplasm] + L-Lysine [cytosol] => H+ [cytosol] + L-Lysine [periplasm]
   Genes: argO

303. L-lysine transport via ABC system (periplasm) (LYSabcpp), EC 3.6.3.21
   ATP [cytosol] + H2O [cytosol] + L-Lysine [periplasm] => ADP [cytosol] + H+ [cytosol] + L-Lysine [cytosol] + Phosphate [cytosol]
   Genes: argT and hisM and hisP and hisQ

304. L-lysine transport in via proton symport (periplasm) (LYSt2pp)
   H+ [periplasm] + L-Lysine [periplasm] => H+ [cytosol] + L-Lysine [cytosol]
   Genes: lysP

305. Glutathione export via ABC system (cytoplasm to periplasm) (GTHRDabc2pp)
   ATP [cytosol] + Reduced glutathione [cytosol] + H2O [cytosol] => ADP [cytosol] + Reduced glutathione [periplasm] + H+ [cytosol] + Phosphate [cytosol]
   Genes: cydC and cydD

306. Reduced glutathione via ABC system (periplasm) (GTHRDabcpp)
   ATP [cytosol] + Reduced glutathione [periplasm] + H2O [cytosol] => ADP [cytosol] + Reduced glutathione [cytosol] + H+ [cytosol] + Phosphate [cytosol]
   Genes: gsiA and gsiB and gsiC and gsiD

307. Formate transport via proton symport (uptake only, periplasm) (FORt2pp)
   Formate [periplasm] + H+ [periplasm] => Formate [cytosol] + H+ [cytosol]
   Genes: focA or focB

308. Formate transport via diffusion (cytoplasm to periplasm) (FORtppi)
   Formate [cytosol] => Formate [periplasm]
   Genes: focA or focB

309. Lactose transport via proton aniport (periplasm) (LCTSt3ipp)
   H+ [periplasm] + Lactose [cytosol] => H+ [cytosol] + Lactose [periplasm]
   Genes: setB or ydeA

310. Lactose transport via proton symport (periplasm) (LCTStpp)
   H+ [periplasm] + Lactose [periplasm] <=> H+ [cytosol] + Lactose [cytosol]
   Genes: lacY

311. Melibiose transport in via symport (periplasm) (MELIBt2pp)
   H+ [periplasm] + Melibiose [periplasm] => H+ [cytosol] + Melibiose [cytosol]
   Genes: melB

312. Melibiose transport in via antiport (periplasm) (MELIBt3ipp)
   H+ [periplasm] + Melibiose [cytosol] => H+ [cytosol] + Melibiose [periplasm]
   Genes: ydeA

313. Spermidine transport via ABC system (periplasm) (SPMDabcpp), EC 3.6.3.31
   ATP [cytosol] + H2O [cytosol] + Spermidine [periplasm] => ADP [cytosol] + H+ [cytosol] + Phosphate [cytosol] + Spermidine [cytosol]
   Genes: (potA and potB and potC and potD) or (ydcS and ydcT and ydcU and ydcV)

314. Spermidine transport out via proton antiport (periplasm) (SPMDt3pp)
   H+ [periplasm] + Spermidine [cytosol] => H+ [cytosol] + Spermidine [periplasm]
   Genes: mdtI and mdtJ

315. L-threonine transport via ABC system (periplasm) (THRabcpp)
   ATP [cytosol] + H2O [cytosol] + L-Threonine [periplasm] => ADP [cytosol] + H+ [cytosol] + Phosphate [cytosol] + L-Threonine [cytosol]
   Genes: livF and livG and livH and livJ and livM

316. L-threonine efflux transport via proton antiport (periplasm) (THRt2pp)
   H+ [periplasm] + L-Threonine [cytosol] => H+ [cytosol] + L-Threonine [periplasm]
   Genes: rhtA or rhtC

317. L-threonine  via sodium symport (periplasm) (THRt4pp)
   Sodium [periplasm] + L-Threonine [periplasm] => Sodium [cytosol] + L-Threonine [cytosol]
   Genes: sstT

318. L-threonine reversible transport via proton symport (periplasm) (THRt2rpp)
   H+ [periplasm] + L-Threonine [periplasm] <=> H+ [cytosol] + L-Threonine [cytosol]
   Genes: tdcC

319. D-arabinose transport via proton antiport (periplasm) (DARBt3ipp)
   D Arabinose [cytosol] + H+ [periplasm] => D Arabinose [periplasm] + H+ [cytosol]
   Genes: ydeA

320. D-arabinose transport via proton symport (periplasm) (DARBt2rpp)
   D Arabinose [periplasm] + H+ [periplasm] <=> D Arabinose [cytosol] + H+ [cytosol]
   Genes: araE

321. D-arabinose transport via ABC system (periplasm) (DARBabcpp)
   D Arabinose [periplasm] + ATP [cytosol] + H2O [cytosol] => ADP [cytosol] + D Arabinose [cytosol] + H+ [cytosol] + Phosphate [cytosol]
   Genes: araF and araG and araH